microRNA: hsa-miR-889-5p
Species: Homo sapiens
Database: miRTarBase
Content: experimentally tested microRNA to target interactions; genes are those of the organism named

Weak evidence from HITS-CLIP, PMID 19536157 (2):
IL7R UNC80

Weak evidence from HITS-CLIP, PMID 23313552 (2):
NSA2, MBNL1

Weak evidence from HITS-CLIP, PMID 23824327 (6):
- AAK1 (AP2 associated kinase 1)
- ULBP3 (UL16 binding protein 3)
- LAX1 (lymphocyte transmembrane adaptor 1)
- PEX2 (peroxisomal biogenesis factor 2)
- NDST3 (N-deacetylase and N-sulfotransferase 3)
- RAB3GAP2 (RAB3 GTPase activating non-catalytic protein subunit 2)

Weak evidence from HITS-CLIP, PMID 24906430 (2):
- CABP4 (calcium binding protein 4)
- KCNIP3 (potassium voltage-gated channel interacting protein 3)

Weak evidence from HITS-CLIP, PMID 27418678 (3):
ATXN7L1, NCOA1, RPS6KA6

Weak evidence from PAR-CLIP, PMID 20371350 (10):
L2HGDH, ZNF846, CAPZA2, PTMA, ZNF107, SECISBP2L, ZNF468, RPL19, VDAC2, UBN2

Weak evidence from PAR-CLIP, PMID 21572407 (4):
ARC, GAL, KIAA1143, SLC39A6

Weak evidence from PAR-CLIP, PMID 22012620 (2):
TRIM4, GNL1

Weak evidence from PAR-CLIP, PMID 22100165 (2):
- KIF6 (kinesin family member 6)
- TXN (thioredoxin)

Weak evidence from PAR-CLIP, PMID 22291592 (4):
FKBP1C, GATA6, GJA5, KIAA1958

Weak evidence from PAR-CLIP, PMID 23446348 (3):
NHS, MARCKS, CEP89

Weak evidence from PAR-CLIP, PMID 23592263 (5):
ADAR, ILK, PTEN, SLC25A25, ZNF644

Weak evidence from PAR-CLIP, PMID 24398324 (3):
MYC, ORC4, TXNIP

Weak evidence from PAR-CLIP, PMID 26701625 (4):
EMC10, MAP2K7, ZNF609, ECE1
